Recon3D flux-consistent model: Heparan sulfate degradation
Organism: Homo sapiens
27 reactions and 6 genes.

1. Heparan Sulfate Proteoglycan Protease, Lysosomal (Endosome) (HSPASEly), EC 1.1.1.62
   H2O + Heparan Sulfate Proteoglycan -> Protein-Linked Serine Residue (Glycosaminoglycan Attachment Site) + Heparan Sulfate, Free Chain  (lysosome)
   Evidence: PMID 12782143, 8993162
   Note: Note that this reaction occurs in the endosome during endocytosis, but has been compartmentalized as lysosomal. NCD

2. N-Acetylglucosamine-6-Sulfatase, Lysosomal (S6TASE1ly), EC 3.1.6.14
   H2O + Heparan Sulfate, Free Chain <-> H+ + Sulfate + Heparan Sulfate, Degradation Product 1  (lysosome)
   Genes: GNS
   Evidence: PMID 3196333, 3689314, 3689315

3. Heparan-N-Sulfatase, Lysosomal (HS1ly), EC 3.10.1.1
   H2O + Heparan Sulfate, Degradation Product 1 -> H+ + Sulfate + Heparan Sulfate, Degradation Product 2  (lysosome)
   Genes: SGSH
   Evidence: PMID 7493035, 8993162, 9405287

4. Heparan-Glucosaminide N-Acetyltransferase, Lysosomal (HSAT1ly), EC 2.3.1.78
   Acetyl Coenzyme A [cytosol] + Heparan Sulfate, Degradation Product 2 [lysosome] -> CoA [cytosol] + H+ [lysosome] + Heparan Sulfate, Degradation Product 3 [lysosome]
   Evidence: PMID 15591281, 8993162
   Note: The proton is located in the lysosome since it comes from oxidation of the NH3+ group in glucosamine. This reaction assumes that the other proton liberated from glucosamine reduces coa in the cytosol. NCD

5. Alpha-N-Acetylglucosaminidase, Lysosomal (GLCNACASE1ly), EC 3.2.1.50
   H2O + Heparan Sulfate, Degradation Product 3 -> N-Acetyl-D-Glucosamine + Heparan Sulfate, Degradation Product 4  (lysosome)
   Genes: NAGLU
   Evidence: PMID 1783617, 8776591, 8993162

6. Alpha-L-Iduronidase, Lysosomal (IDOAASE1ly), EC 3.2.1.76
   H2O + Heparan Sulfate, Degradation Product 4 -> Heparan Sulfate, Degradation Product 5 + L-Iduronate  (lysosome)
   Genes: IDUA
   Evidence: PMID 1946389, 2470345

7. N-Acetylglucosamine-6-Sulfatase, Lysosomal (S6TASE2ly), EC 3.1.6.14
   H2O + Heparan Sulfate, Degradation Product 5 <-> H+ + Sulfate + Heparan Sulfate, Degradation Product 6  (lysosome)
   Genes: GNS
   Evidence: PMID 3196333, 3689314, 3689315

8. Heparan-N-Sulfatase, Lysosomal (HS2ly), EC 3.10.1.1
   H2O + Heparan Sulfate, Degradation Product 6 -> H+ + Sulfate + Heparan Sulfate, Degradation Product 7  (lysosome)
   Genes: SGSH
   Evidence: PMID 7493035, 8993162, 9405287

9. Heparan-Glucosaminide N-Acetyltransferase, Lysosomal (HSAT2ly), EC 2.3.1.78
   Acetyl Coenzyme A [cytosol] + Heparan Sulfate, Degradation Product 7 [lysosome] -> CoA [cytosol] + H+ [lysosome] + Heparan Sulfate, Degradation Product 8 [lysosome]
   Evidence: PMID 15591281, 8993162
   Note: The proton is located in the lysosome since it comes from oxidation of the NH3+ group in glucosamine. This reaction assumes that the other proton liberated from glucosamine reduces coa in the cytosol. NCD

10. Alpha-N-Acetylglucosaminidase, Lysosomal (GLCNACASE2ly), EC 3.2.1.50
   H2O + Heparan Sulfate, Degradation Product 8 -> N-Acetyl-D-Glucosamine + Heparan Sulfate, Degradation Product 9  (lysosome)
   Genes: NAGLU
   Evidence: PMID 1783617, 8776591, 8993162

11. Beta-Glucuronidase, Lysosomal (GLCAASE1ly), EC 3.2.1.31
   H2O + Heparan Sulfate, Degradation Product 9 -> D-Glucuronate + Heparan Sulfate, Degradation Product 10  (lysosome)
   Genes: GUSB
   Evidence: PMID 3468507, 3924735, 3987656

12. N-Acetylglucosamine-3-Sulfatase, Lysosomal (S3TASE1ly), EC 3.1.6.15
   H2O + Heparan Sulfate, Degradation Product 10 <-> H+ + Sulfate + Heparan Sulfate, Degradation Product 11  (lysosome)
   Evidence: PMID 7396957, 8993162

13. N-Acetylglucosamine-6-Sulfatase, Lysosomal (S6TASE3ly), EC 3.1.6.14
   H2O + Heparan Sulfate, Degradation Product 11 <-> H+ + Sulfate + Heparan Sulfate, Degradation Product 12  (lysosome)
   Genes: GNS
   Evidence: PMID 3196333, 3689314, 3689315

14. Heparan-N-Sulfatase, Lysosomal (HS3ly), EC 3.10.1.1
   H2O + Heparan Sulfate, Degradation Product 12 -> H+ + Sulfate + Heparan Sulfate, Degradation Product 13  (lysosome)
   Genes: SGSH
   Evidence: PMID 7493035, 8993162, 9405287

15. Heparan-Glucosaminide N-Acetyltransferase, Lysosomal (HSAT3ly), EC 2.3.1.78
   Acetyl Coenzyme A [cytosol] + Heparan Sulfate, Degradation Product 13 [lysosome] -> CoA [cytosol] + H+ [lysosome] + Heparan Sulfate, Degradation Product 14 [lysosome]
   Evidence: PMID 15591281, 8993162
   Note: The proton is located in the lysosome since it comes from oxidation of the NH3+ group in glucosamine. This reaction assumes that the other proton liberated from glucosamine reduces coa in the cytosol. NCD

16. Alpha-N-Acetylglucosaminidase, Lysosomal (GLCNACASE3ly), EC 3.2.1.50
   H2O + Heparan Sulfate, Degradation Product 14 -> N-Acetyl-D-Glucosamine + Heparan Sulfate, Degradation Product 15  (lysosome)
   Genes: NAGLU
   Evidence: PMID 1783617, 8776591, 8993162

17. Iduronate-2-Sulfatase, Lysosomal (S2TASE1ly), EC 3.1.6.13
   H2O + Heparan Sulfate, Degradation Product 15 -> H+ + Sulfate + Heparan Sulfate, Degradation Product 16  (lysosome)
   Genes: IDS or IDS
   Evidence: PMID 2122463, 8244397, 8530090, 8993162

18. Alpha-L-Iduronidase, Lysosomal (IDOAASE2ly), EC 3.2.1.76
   H2O + Heparan Sulfate, Degradation Product 16 -> L-Iduronate + Heparan Sulfate, Degradation Product 17  (lysosome)
   Genes: IDUA
   Evidence: PMID 1946389, 2470345

19. N-Acetylglucosamine-3-Sulfatase, Lysosomal (S3TASE2ly), EC 3.1.6.15
   H2O + Heparan Sulfate, Degradation Product 17 <-> H+ + Sulfate + Heparan Sulfate, Degradation Product 18  (lysosome)
   Evidence: PMID 7396957, 8993162

20. Heparan-N-Sulfatase, Lysosomal (HS4ly), EC 3.10.1.1
   H2O + Heparan Sulfate, Degradation Product 18 -> H+ + Sulfate + Heparan Sulfate, Degradation Product 19  (lysosome)
   Genes: SGSH
   Evidence: PMID 7493035, 8993162, 9405287

21. Heparan-Glucosaminide N-Acetyltransferase, Lysosomal (HSAT4ly), EC 2.3.1.78
   Acetyl Coenzyme A [cytosol] + Heparan Sulfate, Degradation Product 19 [lysosome] -> CoA [cytosol] + H+ [lysosome] + Heparan Sulfate, Degradation Product 20 [lysosome]
   Evidence: PMID 15591281, 8993162
   Note: The proton is located in the lysosome since it comes from oxidation of the NH3+ group in glucosamine. This reaction assumes that the other proton liberated from glucosamine reduces coa in the cytosol. NCD

22. Alpha-N-Acetylglucosaminidase, Lysosomal (GLCNACASE4ly), EC 3.2.1.50
   H2O + Heparan Sulfate, Degradation Product 20 -> N-Acetyl-D-Glucosamine + Idoa2S-Beta-1,4-GlcNac(3S)-Alpha-1,4-Glca-Beta-1,3-Gal-Beta-1,3-Gal-Beta-1,4-Xylose  (lysosome)
   Genes: NAGLU
   Evidence: PMID 1783617, 8776591, 8993162

23. Iduronate-2-Sulfatase, Lysosomal (S2TASE2ly), EC 3.1.6.13
   H2O + Idoa2S-Beta-1,4-GlcNac(3S)-Alpha-1,4-Glca-Beta-1,3-Gal-Beta-1,3-Gal-Beta-1,4-Xylose -> H+ + Sulfate + Idoa-Beta-1,4-GlcNac(3S)-Alpha-1,4-Glca-Beta-1,3-Gal-Beta-1,3-Gal-Beta-1,4-Xylose  (lysosome)
   Genes: IDS or IDS
   Evidence: PMID 2122463, 8244397, 8530090, 8993162

24. Alpha-L-Iduronidase, Lysosomal (IDOAASE3ly), EC 3.2.1.76
   H2O + Idoa-Beta-1,4-GlcNac(3S)-Alpha-1,4-Glca-Beta-1,3-Gal-Beta-1,3-Gal-Beta-1,4-Xylose -> L-Iduronate + GlcNac(3S)-Alpha-1,4-Glca-Beta-1,3-Gal-Beta-1,3-Gal-Beta-1,4-Xylose  (lysosome)
   Genes: IDUA
   Evidence: PMID 1946389, 2470345

25. N-Acetylglucosamine-3-Sulfatase, Lysosomal (S3TASE3ly), EC 3.1.6.15
   H2O + GlcNac(3S)-Alpha-1,4-Glca-Beta-1,3-Gal-Beta-1,3-Gal-Beta-1,4-Xylose <-> H+ + Sulfate + GlcNac-Glca-(Gal)2-Xyl  (lysosome)
   Evidence: PMID 7396957, 8993162

26. Alpha-N-Acetylglucosaminidase, Lysosomal (GLCNACASE5ly), EC 3.2.1.50
   H2O + GlcNac-Glca-(Gal)2-Xyl -> N-Acetyl-D-Glucosamine + Glca-Beta-1,3-Gal-Beta-1,3-Gal-Beta-1,4-Xylose  (lysosome)
   Genes: NAGLU
   Evidence: PMID 1783617, 8776591, 8993162

27. Degradation of Proteoglycan Linkage Region, Lysosomal (LINKDEG1ly)
   3 H2O + Glca-Beta-1,3-Gal-Beta-1,3-Gal-Beta-1,4-Xylose -> 2 D-Galactose + D-Glucuronate + Aldehydo-D-Xylose  (lysosome)
   Evidence: PMID 8993162

Genes: GUSB, NAGLU, SGSH, IDUA, IDS, GNS